Aadac (MGI:MGI:1915008)
Organism: Mus musculus
Type: Gene Ontology causal activity model

Annotated activities:
- Aadac has lipase activity [author statement supported by traceable reference: PMID 11481320]